Kinase: Pak3 (p21 (RAC1) activated kinase 3)
Species: Rattus norvegicus
Database: PhosphoSitePlus kinase-substrate dataset
Notation: residue and position, then seven residues on each side, with modifiable residues in lower case

Substrates (3):
- Map2k1 (mitogen activated protein kinase kinase 1): S298 RtPGRPLsSYGMDSR in Pkinase (in vitro, human kinase); S298 RtPGRPLsSYGMDSR in Pkinase (in vitro)
- Gria1 (glutamate ionotropic receptor AMPA type subunit 1): S863 TSTLPRNsGAGASGG (in vivo, human kinase); S863 TSTLPRNsGAGASGG (in vitro)
- Pak3 (p21 (RAC1) activated kinase 3): S50 NKKARLRsIFPGGGD (in vitro); T421 PEQSKRstMVGTPYW in Pkinase (in vitro); S139 VNNQKYMsFTSGDKS (in vitro)
